# DvMF_1708 regulon

Organism: Desulfovibrio piger ATCC 29098
Source: RegPrecise 3
Regulator type: Transcription factor
Size: 1 genes in 1 operons
Method: comparative genomics reconstruction; positions are relative to the first gene's start codon

Regulated operons:
- DESPIG_02289. Site: CTATCGGCGGGCTGATAG at -86 (score 5.7). Genes: DESPIG_02289: hypothetical membrane protein.

Regulator family: CRP
Regulator locus tag: DESPIG_02293
Regulog: DvMF_1708 - Desulfovibrionales
